Galactose metabolism in Levilactobacillus brevis
Subsystem of Ankrah2021 - Genome scale metabolic model of Drosophila gut microbe Lactobacillus brevis (BioModels MODEL2002040005), a genome-scale metabolic model of Levilactobacillus brevis. It holds 7 reactions and 9 genes.

- alpha-D galactose + ATP => ADP + alpha-D-Galactose 1-phosphate + H+ in the cytoplasm. Galactokinase (EC 2.7.1.6), encoded by LbDm2_1457.
- alpha-D-Galactose 1-phosphate + H+ + UTP <=> Diphosphate + UDPgalactose in the cytoplasm. Galactose 1 phosphate uridylyltransferase (EC 2.7.7.10), encoded by LbDm2_1455.
- UDP glucose <=> UDPgalactose in the cytoplasm. UDPglucose 4-epimerase (EC 5.1.3.2), encoded by LbDm2_1456 or LbDm2_1456 or LbDm2_0805 or LbDm2_1456.
- H2O + Melibiose => D-Galactose + D-Glucose in the cytoplasm. A-galactosidase (melibiose) (EC 3.2.1.22), encoded by LbDm2_2787.
- H2O + Lactose => D-Galactose + D-Glucose in the cytoplasm. GALSZ (EC 3.2.1.23), encoded by LbDm2_1092 or LbDm2_1864 or LbDm2_1865.
- H2O + Raffinose => D-Galactose + Sucrose in the cytoplasm. Raffinose galactohydrolase (EC 3.2.1.22), encoded by LbDm2_2787.
- D-Glucose 1-phosphate + H+ + UTP => Diphosphate + UDP glucose in the cytoplasm. UTP-glucose-1-phosphate uridylyltransferase (irreversible) (EC 2.7.7.9), encoded by LbDm2_0539.

Genes: LbDm2_1457, LbDm2_2787, LbDm2_1092, LbDm2_1864, LbDm2_1865, LbDm2_1455, LbDm2_0539, LbDm2_1456, LbDm2_0805